UDP-glucuronosyltransferase 1-9 (UGT1A9, UniProt O60656)

Organism: Homo sapiens
EC: 2.4.1.17

Function:
UDPGT is of major importance in the conjugation and subsequent elimination of potentially toxic xenobiotics and endogenous compounds. This isoform has specificity for phenols.

Reactions catalysed:
Ibuprofen + Uridine diphosphate glucuronic acid => Ibuprofen glucuronide + Uridine 5'-diphosphate
Acetaminophen + Uridine diphosphate glucuronic acid => Acetaminophen glucuronide + Uridine 5'-diphosphate
Nicotine + Uridine diphosphate glucuronic acid => Nicotine glucuronide + Uridine 5'-diphosphate
Cotinine + Uridine diphosphate glucuronic acid => Cotinine glucuronide + Uridine 5'-diphosphate
Mycophenolic acid + Uridine diphosphate glucuronic acid => Mycophenolic acid glucuronide + Uridine 5'-diphosphate
Sorafenib + Uridine diphosphate glucuronic acid => Sorafenib β-D-Glucuronide + Uridine 5'-diphosphate
Dihydroartemisinin (DHA) + Uridine diphosphate glucuronic acid => Dihydroartemisinin glucuronide  + Uridine 5'-diphosphate
SN-38 + Uridine diphosphate glucuronic acid => SN-38 Glucuronide + Uridine 5'-diphosphate
Hydroxyphenytoin + Uridine diphosphate glucuronic acid => 4-Hydroxyphenytoin glucuronide + Uridine 5'-diphosphate
Valproic acid + Uridine diphosphate glucuronic acid => Valproic acid glucuronide + Uridine 5'-diphosphate